Relations of Homo sapiens ZNF350 in Comparative Toxicogenomics Database, through Pathway Commons
Pathway Commons computed the links between genes from records about chemicals. Many just mean that two genes share a chemical or a treatment in the cited papers.

ZNF350 is affected by 4,4'-sulfonyldiphenol [PMID 31601247]; CGP 52608 [PMID 28238834]; FR900359 [PMID 37730182]; N(alpha)-methyl-L-tryptophan [PMID 31054353]; aflatoxin B1 [PMID 27153756]; benzo[a]pyrene [PMID 21714911]; cisplatin [PMID 27392435, 27594783]; copper(II) sulfate [PMID 19549813]; coumestrol [PMID 19167446]; doxorubicin [PMID 29803840]; ethyl methanesulfonate [PMID 23649840]; formaldehyde [PMID 23649840]; fulvestrant [PMID 31601247]; lead(0) [PMID 19921347]; methyl methanesulfonate [PMID 17079232, 23649840]; methylmercury chloride [PMID 28001369]; sodium arsenite [PMID 34032870]; sunitinib [PMID 31533062]; urethane [PMID 28818685].
ZNF350 is in a complex with CDKN1A; RORA.